GDP-Man:Man3GlcNAc2-PP-dolichol alpha-1,2-mannosyltransferase
EC 2.4.1.131
Class: Transferases > Glycosyltransferases > Hexosyltransferases
Systematic name: GDP-alpha-D-mannose:alpha-D-Man-(1->3)-[alpha-D-Man-(1->6)]-beta-D-Man-(1->4)-beta-D-GlcNAc-(1->4)-alpha-D-GlcNAc-diphosphodolichol 2-alpha-D-mannosyltransferase (configuration-retaining)
Also called: ALG11; ALG11 mannosyltransferase; LEW3 (gene name); At2G40190 (gene name); gmd3 (gene name); galactomannan deficiency protein 3; GDP-mannose:glycolipid 1,2-alpha-D-mannosyltransferase; glycolipid 2-alpha-mannosyltransferase; GDP-mannose:glycolipid 2-alpha-D-mannosyltransferase; GDP-Man:Man3GlcNAc2-PP-Dol alpha-1,2-mannosyltransferase; GDP-alpha-D-mannose:D-Man-alpha-(1->3)-[D-Man-alpha-(1->6)]-D-Man-beta-(1->4)-D-GlcNAc-beta-(1->4)-D-GlcNAc-diphosphodolichol 2-alpha-D-mannosyltransferase

Reaction:
2 GDP-alpha-D-mannose + alpha-D-Man-(1->3)-[alpha-D-Man-(1->6)]-beta-D-Man-(1->4)-beta-D-GlcNAc-(1->4)-alpha-D-GlcNAc-diphosphodolichol = 2 GDP + alpha-D-Man-(1->2)-alpha-D-Man-(1->2)-alpha-D-Man-(1->3)-[alpha-D-Man-(1->6)]-beta-D-Man-(1->4)-beta-D-GlcNAc-(1->4)-alpha-D-GlcNAc-diphosphodolichol

Reactions in KEGG:
G00005 + GDP-D-mannose <=> G10526 + GDP (R06127)
G10526 + GDP-D-mannose <=> G00006 + GDP (R06128)

Substrates:
GDP-alpha-D-mannose; alpha-D-Man-(1->3)-[alpha-D-Man-(1->6)]-beta-D-Man-(1->4)-beta-D-GlcNAc-(1->4)-alpha-D-GlcNAc-diphosphodolichol

Products:
GDP; alpha-D-Man-(1->2)-alpha-D-Man-(1->2)-alpha-D-Man-(1->3)-[alpha-D-Man-(1->6)]-beta-D-Man-(1->4)-beta-D-GlcNAc-(1->4)-alpha-D-GlcNAc-diphosphodolichol

Pathways:
N-Glycan biosynthesis (map00510)
Various types of N-glycan biosynthesis (map00513)
Metabolic pathways (map01100)

Comment:
The biosynthesis of asparagine-linked glycoproteins (N-linked protein glycosylation) utilizes a dolichyl diphosphate-linked glycosyl donor, which is assembled by the series of membrane-bound glycosyltransferases that comprise the dolichol pathway. ALG11 mannosyltransferase from Saccharomyces cerevisiae carries out two sequential steps in the formation of the lipid-linked core oligosaccharide, adding two mannose residues in alpha(1->2) linkages to the nascent oligosaccharide.

Orthologs:
alpha-1,2-mannosyltransferase (ALG11, K03844): human ALG11; budding yeast ALG11; Arabidopsis LEW3

History:
EC 2.4.1.131 created 1984, modified 2011, modified 2012

References:
O'Reilly MK et al. In vitro evidence for the dual function of Alg2 and Alg11: essential mannosyltransferases in N-linked glycoprotein biosynthesis. Biochemistry 45:9593-603 (2006) PMID:16878994
Absmanner B et al. Biochemical characterization, membrane association and identification of amino acids essential for the function of Alg11 from Saccharomyces cerevisiae, an alpha1,2-mannosyltransferase catalysing two sequential glycosylation steps in the formation of the lipid-linked core oligosaccharide. Biochem J 426:205-17 (2010) PMID:19929855
Schutzbach JS et al. The biosynthesis of oligosaccharide-lipids. Formation of an alpha-1,2-mannosyl-mannose linkage. J Biol Chem 255:4170-5 (1980) PMID:6154707
